Glycolysis / Gluconeogenesis

ModelSEED model template for mycobacteria. Each reaction is followed by the functional roles that bring it into a model.

NADP + Ethanol <=> NADPH + H+ + Acetaldehyde (rxn00536; conditional)
  requires: alcohol dehydrogenase (NADP+) (EC 1.1.1.2) OR alcohol dehydrogenase [NAD(P)+] (EC 1.1.1.71)
TPP + Acetaldehyde <=> 2-Hydroxyethyl-ThPP (rxn00544; conditional)
  requires: Pyruvate decarboxylase (EC 4.1.1.1) OR pyruvate decarboxylase (EC 4.1.1.1)
NAD + Ethanol <=> NADH + H+ + Acetaldehyde (rxn00543; conditional)
  requires: Alcohol dehydrogenase (EC 1.1.1.1) OR alcohol dehydrogenase (EC 1.1.1.1) OR alcohol dehydrogenase [NAD(P)+] (EC 1.1.1.71)
Pyrroloquinoline-quinone + Ethanol <=> Acetaldehyde + PQQH2 (rxn03517; conditional)
  requires: alcohol dehydrogenase (cytochrome c) (EC 1.1.2.8)
D-Glucose <=> beta-D-Glucose (rxn01171; conditional)
  requires: Aldose 1-epimerase (EC 5.1.3.3)
ATP + beta-D-Glucose <=> ADP + H+ + beta-D-Glucose 6-phosphate (rxn01169; conditional)
  requires: Glucokinase (EC 2.7.1.2) OR Hexokinase (EC 2.7.1.1)
beta-D-Glucose 6-phosphate <=> D-fructose-6-phosphate (rxn02380; conditional)
  requires: Glucose-6-phosphate isomerase, archaeal II (EC 5.3.1.9) OR Glucose-6-phosphate isomerase (EC 5.3.1.9)
D-glucose-6-phosphate <=> beta-D-Glucose 6-phosphate (rxn01977; conditional)
  requires: Glucose-6-phosphate isomerase (EC 5.3.1.9)
H2O + Arbutin-6P => Quinol + beta-D-Glucose 6-phosphate (rxn03481; conditional)
  requires: 6-phospho-beta-glucosidase ascB (EC 3.2.1.86) OR 6-phospho-beta-glucosidase (EC 3.2.1.86)
Ursin + Protein N-pros-phosphohistidine <=> Arbutin-6P + Protein histidine (rxn06860; conditional)
H2O + Glucose-1-phosphate <=> Phosphate + alpha-D-Glucose (rxn15095; gapfilling)
ADP + alpha-D-Glucose => AMP + H+ + alpha-D-Glucose 6-phosphate (rxn15953; gapfilling)
alpha-D-Glucose 6-phosphate <=> beta-D-Glucose 6-phosphate (rxn31240; gapfilling)
beta-D-Glucose 6-phosphate <=> beta-D-Fructose 6-phosphate (rxn20522; gapfilling)
ATP + beta-D-Fructose 6-phosphate => ADP + H+ + beta-D-Fructose 1,6-bisphosphate (rxn15493; gapfilling)
beta-D-Fructose 1,6-bisphosphate <=> Glycerone-phosphate + Glyceraldehyde3-phosphate (rxn15116; gapfilling)
Glyceraldehyde3-phosphate <=> Glycerone-phosphate (rxn00747; conditional)
  requires: Glyceraldehyde-3-phosphate ketol-isomerase (EC 5.3.1.1) OR Triosephosphate isomerase (EC 5.3.1.1)
Ethanol + 2 Cytochrome cL <=> Acetaldehyde + 2 Reduced cytochrome cL (rxn15989; gapfilling)
H2O + NADP + Glyceraldehyde3-phosphate => NADPH + 2 H+ + 3-Phosphoglycerate (rxn00779; conditional)
  requires: Non-phosphorylating glyceraldehyde-3-phosphate dehydrogenase (NADP) (EC 1.2.1.9) OR glyceraldehyde-3-phosphate dehydrogenase (NADP+) (EC 1.2.1.9)
ATP + 3-Phosphoglycerate <=> ADP + 1,3-Bisphospho-D-glycerate (rxn01100; conditional)
  requires: Phosphoglycerate kinase (EC 2.7.2.3)
1,3-Bisphospho-D-glycerate <=> H+ + DPG (rxn01216; conditional)
  requires: bisphosphoglycerate mutase (EC 5.4.2.4)
H2O + DPG <=> Phosphate + 3-Phosphoglycerate (rxn01104; conditional)
NAD + Phosphate + Glyceraldehyde3-phosphate <=> NADH + H+ + 1,3-Bisphospho-D-glycerate (rxn00781; conditional)
  requires: NAD(P)-dependent glyceraldehyde 3-phosphate dehydrogenase archaeal (EC 1.2.1.59) OR NAD-dependent glyceraldehyde-3-phosphate dehydrogenase (EC 1.2.1.12)
NADPH + H+ + 1,3-Bisphospho-D-glycerate => NADP + Phosphate + Glyceraldehyde3-phosphate (rxn00782; conditional)
  requires: NAD(P)-dependent glyceraldehyde 3-phosphate dehydrogenase archaeal (EC 1.2.1.59) OR NADPH-dependent glyceraldehyde-3-phosphate dehydrogenase (EC 1.2.1.13)
H2O + Glyceraldehyde3-phosphate + Oxidizedferredoxin <=> 3 H+ + 3-Phosphoglycerate + Reducedferredoxin (rxn07191; conditional)
  requires: Glyceraldehyde-3-phosphate: ferredoxin oxidoreductase (EC 1.2.7.6)
H2O + beta-D-Fructose 1,6-bisphosphate <=> Phosphate + beta-D-Fructose 6-phosphate (rxn15494; gapfilling)
ADP + beta-D-Fructose 6-phosphate => AMP + H+ + beta-D-Fructose 1,6-bisphosphate (rxn15952; gapfilling)
ADP + beta-D-Glucose => AMP + H+ + beta-D-Glucose 6-phosphate (rxn15954; gapfilling)
alpha-D-Glucose <=> beta-D-Glucose (rxn27702; gapfilling)